Pofut1: innate immunity interactions
Curated in InnateDB. Organism: Mus musculus.

Stat4 interacts with Pofut1 (transcriptional regulation; Pofut1 dna). chromatin immunoprecipitation array, CD4-positive helper T cell, PMID 19710469